Pathway: S-adenosyl-L-methionine biosynthesis
Organism: Corynebacterium aurimucosum (strain ATCC 700975 / DSM 44827 / CIP 107346 / CN-1) (Corynebacterium nigricans)

Class: Amino-acid biosynthesis

Sub-pathway: S-adenosyl-L-methionine from L-methionine
Step 1 of 1: S-adenosylmethionine synthase, gene metK (cauri_1185), UniProt C3PG24, EC 2.5.1.6
  L-methionine + ATP + H2O = S-adenosyl-L-methionine + phosphate + diphosphate [RHEA:21080]
  Cofactors: Mg(2+), K(+)
  Location: Cytoplasm
  Function: Catalyzes the formation of S-adenosylmethionine (AdoMet) from methionine and ATP. The overall synthetic reaction is composed of two sequential steps, AdoMet formation and the subsequent tripolyphosphate hydrolysis which occurs prior to release of AdoMet from the enzyme.
  Evidence for the pathway: by sequence model
